formaldehyde oxidation V (bacillithiol-dependent) (MetaCyc pathway; reactions matched in BKMS-react)

- no enzyme assigned: formaldehyde + bacillithiol = S-(hydroxymethyl)bacillithiol
   note: natural substrates
   ids: MetaCyc RXN-18813
- S-(hydroxymethyl)mycothiol dehydrogenase (EC 1.1.1.306): S-(hydroxymethyl)bacillithiol + NAD+ = S-formylbacillithiol + NADH + H+
   note: natural substrates
   ids: MetaCyc RXN-18814
-  (EC 3.13.1): S-formylbacillithiol + H2O = bacillithiol + formate + H+
   note: natural substrates
   ids: MetaCyc RXN-18815
Gene names in square brackets are Swiss-Prot proteins with that EC number.